Curated chemical-gene interactions, Comparative Toxicogenomics Database
Organism: Homo sapiens

The compound results in increased expression of mRNA:
- BAK1, BAX, BBC3, CASP9, FABP3, HMOX1, MAP3K1, MAPK14, PPARG, RELA, S100A4, SOX9, TP53, TUBB3 (PMID 29705293)

The compound results in decreased expression of mRNA:
- CXCL8, IFI44, IFIH1, OAS3, RSAD2, USP18 (PMID 29705293)

The compound results in increased expression of protein:
- BAX, PPIF (PMID 36207783)
- CASP9 (PMID 29705293)

The compound results in decreased expression of protein:
- ENG, THY1 (PMID 29705293)
- BCL2 (PMID 36207783)

The compound results in decreased phosphorylation of protein:
- MAPK1, MAPK3 (PMID 34774977)

The compound results in increased cleavage of protein:
- CASP3 (PMID 36207783)

The compound results in increased secretion of protein:
- HEXB (PMID 34774977)

Interactions in context:
- Amlodipine inhibits the reaction [the compound results in increased expression of BAX protein] (PMID 36207783)
- cilnidipine inhibits the reaction [the compound results in increased expression of BAX protein] (PMID 36207783)
- Nifedipine inhibits the reaction [the compound results in increased expression of BAX protein] (PMID 36207783)
- Amlodipine inhibits the reaction [the compound results in decreased expression of BCL2 protein] (PMID 36207783)
- cilnidipine inhibits the reaction [the compound results in decreased expression of BCL2 protein] (PMID 36207783)
- Nifedipine inhibits the reaction [the compound results in decreased expression of BCL2 protein] (PMID 36207783)
- CAMK2G protein inhibits the reaction [the compound results in increased expression of PPIF protein] (PMID 36207783)
- CAMK2G protein promotes the reaction [the compound results in increased cleavage of CASP3 protein] (PMID 36207783)
- cilnidipine inhibits the reaction [CAMK2G protein promotes the reaction [the compound results in increased cleavage of CASP3 protein]] (PMID 36207783)
- Amlodipine inhibits the reaction [the compound results in increased cleavage of CASP3 protein] (PMID 36207783)
- cilnidipine inhibits the reaction [the compound results in increased cleavage of CASP3 protein] (PMID 36207783)
- Nifedipine inhibits the reaction [the compound results in increased cleavage of CASP3 protein] (PMID 36207783)
- Amlodipine inhibits the reaction [the compound results in increased expression of PPIF protein] (PMID 36207783)
- cilnidipine inhibits the reaction [the compound results in increased expression of PPIF protein] (PMID 36207783)
- Nifedipine inhibits the reaction [the compound results in increased expression of PPIF protein] (PMID 36207783)

Effects on cell and tissue processes:
- Amlodipine inhibits the reaction [[the compound affects ATP metabolic process] which results in decreased abundance of Adenosine Triphosphate], in Kidney Tubules, Proximal, Cell Line, Transformed (PMID 36207783)
- CAMK2G protein inhibits the reaction [cilnidipine inhibits the reaction [[the compound affects ATP metabolic process] which results in decreased abundance of Adenosine Triphosphate]], in Kidney Tubules, Proximal, Cell Line, Transformed (PMID 36207783)
- CAMK2G protein promotes the reaction [[the compound affects ATP metabolic process] which results in decreased abundance of Adenosine Triphosphate], in Kidney Tubules, Proximal, Cell Line, Transformed (PMID 36207783)
- cilnidipine inhibits the reaction [[the compound affects ATP metabolic process] which results in decreased abundance of Adenosine Triphosphate], in Kidney Tubules, Proximal, Cell Line, Transformed (PMID 36207783)
- the compound affects ATP metabolic process, in Kidney Tubules, Proximal, Cell Line, Transformed (PMID 36207783)
- [the compound affects ATP metabolic process] which results in decreased abundance of Adenosine Triphosphate, in Kidney Tubules, Proximal, Cell Line, Transformed (PMID 36207783)
- Nifedipine inhibits the reaction [[the compound affects ATP metabolic process] which results in decreased abundance of Adenosine Triphosphate], in Kidney Tubules, Proximal, Cell Line, Transformed (PMID 36207783)
- the compound affects cellular calcium ion homeostasis, in Mast Cells, Cell Line (PMID 34774977)
- [the compound affects cellular calcium ion homeostasis] which results in increased abundance of Calcium, in Mast Cells, Cell Line (PMID 34774977)
- Amlodipine inhibits the reaction [the compound results in decreased cellular metabolic process], in Kidney Tubules, Proximal, Cell Line, Transformed (PMID 36207783)
- CAMK2G protein inhibits the reaction [cilnidipine inhibits the reaction [the compound results in decreased cellular metabolic process]], in Kidney Tubules, Proximal, Cell Line, Transformed (PMID 36207783)
- CAMK2G protein promotes the reaction [the compound results in decreased cellular metabolic process], in Kidney Tubules, Proximal, Cell Line, Transformed (PMID 36207783)
- cilnidipine inhibits the reaction [the compound results in decreased cellular metabolic process], in Kidney Tubules, Proximal, Cell Line, Transformed (PMID 36207783)
- the compound results in decreased cellular metabolic process, in Kidney Tubules, Proximal, Cell Line, Transformed (PMID 36207783)
- Nifedipine inhibits the reaction [the compound results in decreased cellular metabolic process], in Kidney Tubules, Proximal, Cell Line, Transformed (PMID 36207783)
- Amlodipine inhibits the reaction [[the compound results in increased detection of oxidative stress] which results in increased abundance of Malondialdehyde], in Kidney Tubules, Proximal, Cell Line, Transformed (PMID 36207783)
- Amlodipine inhibits the reaction [[the compound results in increased detection of oxidative stress] which results in increased abundance of Reactive Oxygen Species], in Kidney Tubules, Proximal, Cell Line, Transformed, Intracellular Space (PMID 36207783)
- CAMK2G protein inhibits the reaction [cilnidipine inhibits the reaction [[the compound results in increased detection of oxidative stress] which results in increased abundance of Malondialdehyde]], in Kidney Tubules, Proximal, Cell Line, Transformed (PMID 36207783)
- CAMK2G protein inhibits the reaction [cilnidipine inhibits the reaction [[the compound results in increased detection of oxidative stress] which results in increased abundance of Reactive Oxygen Species]], in Kidney Tubules, Proximal, Cell Line, Transformed, Intracellular Space (PMID 36207783)
- CAMK2G protein promotes the reaction [[the compound results in increased detection of oxidative stress] which results in increased abundance of Malondialdehyde], in Kidney Tubules, Proximal, Cell Line, Transformed (PMID 36207783)
- CAMK2G protein promotes the reaction [[the compound results in increased detection of oxidative stress] which results in increased abundance of Reactive Oxygen Species], in Kidney Tubules, Proximal, Cell Line, Transformed, Intracellular Space (PMID 36207783)
- cilnidipine inhibits the reaction [[the compound results in increased detection of oxidative stress] which results in increased abundance of Malondialdehyde], in Kidney Tubules, Proximal, Cell Line, Transformed (PMID 36207783)
- cilnidipine inhibits the reaction [[the compound results in increased detection of oxidative stress] which results in increased abundance of Reactive Oxygen Species], in Kidney Tubules, Proximal, Cell Line, Transformed, Intracellular Space (PMID 36207783)
- the compound results in increased detection of oxidative stress, in Kidney Tubules, Proximal, Cell Line, Transformed (PMID 36207783)
- [the compound results in increased detection of oxidative stress] which results in increased abundance of Malondialdehyde, in Kidney Tubules, Proximal, Cell Line, Transformed (PMID 36207783)
- [the compound results in increased detection of oxidative stress] which results in increased abundance of Reactive Oxygen Species, in Kidney Tubules, Proximal, Cell Line, Transformed, Intracellular Space (PMID 36207783)
- Nifedipine inhibits the reaction [[the compound results in increased detection of oxidative stress] which results in increased abundance of Malondialdehyde], in Kidney Tubules, Proximal, Cell Line, Transformed (PMID 36207783)
- Nifedipine inhibits the reaction [[the compound results in increased detection of oxidative stress] which results in increased abundance of Reactive Oxygen Species], in Kidney Tubules, Proximal, Cell Line, Transformed, Intracellular Space (PMID 36207783)
- the compound results in increased histamine secretion, in Mast Cells, Cell Line (PMID 34774977)
- Amlodipine inhibits the reaction [the compound affects mitochondrial permeability transition pore complex], in Kidney Tubules, Proximal, Cell Line, Transformed (PMID 36207783)
- CAMK2G protein affects the reaction [cilnidipine inhibits the reaction [the compound affects mitochondrial permeability transition pore complex]], in Kidney Tubules, Proximal, Cell Line, Transformed (PMID 36207783)
- CAMK2G protein affects the reaction [the compound affects mitochondrial permeability transition pore complex], in Kidney Tubules, Proximal, Cell Line, Transformed (PMID 36207783)
- cilnidipine inhibits the reaction [the compound affects mitochondrial permeability transition pore complex], in Kidney Tubules, Proximal, Cell Line, Transformed (PMID 36207783)
- the compound affects mitochondrial permeability transition pore complex, in Kidney Tubules, Proximal, Cell Line, Transformed (PMID 36207783)
- Nifedipine inhibits the reaction [the compound affects mitochondrial permeability transition pore complex], in Kidney Tubules, Proximal, Cell Line, Transformed (PMID 36207783)
- the compound results in increased negative regulation of cell population proliferation, in HEK293 Cells (PMID 29705293)
- the compound results in increased negative regulation of cell population proliferation, in Umbilical Cord, Mesenchymal Stem Cells, Cells, Cultured (PMID 29705293)
- the compound results in increased positive regulation of apoptotic process, in Umbilical Cord, Mesenchymal Stem Cells, Cells, Cultured (PMID 29705293)
- the compound results in increased positive regulation of cell death, in Bone Marrow, Mesenchymal Stem Cells, Cells, Cultured (PMID 29705293)
- the compound results in increased positive regulation of cell death, in HEK293 Cells (PMID 29705293)
- the compound results in increased positive regulation of cell differentiation, in Umbilical Cord, Mesenchymal Stem Cells, Cells, Cultured (PMID 29705293)
- the compound results in increased vasoconstriction, in Coronary Vessels (PMID 18505744)
- the compound affects vasodilation, in Heart (PMID 10878628)

Compound: Iohexol (MeSH D007472)
